MNXR151339: reaction in the MetaNetX namespace

Reaction: Glycosyl-4,4'-diaponeurosporenoate (MNXM3282) + 12-methyltetradecanoyl-coA (MNXM818723) = staphyloxanthin (MNXM5932) + CoA (MNXM727276)
Mass and charge balanced.
Compounds:
- Glycosyl-4,4'-diaponeurosporenoate (MNXM3282; chebi:80353), C36H50O7, charge 0, SMILES CC(C)=CCC/C(C)=C/C=C/C(C)=C/C=C/C=C(C)/C=C/C=C(C)/C=C/C=C(\C)C(=O)O[C@@H]1O[C@H](CO)[C@@H](O)[C@H](O)[C@H]1O
- 12-methyltetradecanoyl-coA (MNXM818723; metacycM:CPD-20650), C36H60N7O17P3S, charge -4, SMILES CCC(C)CCCCCCCCCCC(=O)SCCNC(=O)CCNC(=O)[C@H](O)C(C)(C)COP(=O)([O-])OP(=O)([O-])OC[C@H]1O[C@@H](N2C=NC3=C2N=CN=C3N)[C@H](O)[C@@H]1OP(=O)([O-])[O-]
- staphyloxanthin (MNXM5932; chebi:71690), C51H78O8, charge 0, SMILES CCC(C)CCCCCCCCCCC(=O)OC[C@H]1O[C@@H](OC(=O)/C(C)=C/C=C/C(C)=C/C=C/C(C)=C/C=C/C=C(C)/C=C/C=C(\C)CCC=C(C)C)[C@H](O)[C@@H](O)[C@@H]1O
- CoA (MNXM727276; chebi:57287), C21H32N7O16P3S, charge -4, SMILES CC(C)(COP(=O)([O-])OP(=O)([O-])OC[C@H]1O[C@@H](N2C=NC3=C2N=CN=C3N)[C@H](O)[C@@H]1OP(=O)([O-])[O-])[C@@H](O)C(=O)NCCC(=O)NCCS
EC numbers: 2.3.1.M49

The same reaction in each source database:
- MetaCyc RXN-9309: glucosyl-4,4'-diaponeurosporenoate + 12-methyltetradecanoyl-coA => staphyloxanthin + coenzyme A
- ModelSEED rxn48364: Glycosyl-4,4'-diaponeurosporenoate + 12-methyltetradecanoyl-coA = CoA + Staphyloxanthin
